Zdhhc9, zinc finger, DHHC domain containing 9 (Mus musculus)
============================================================

Lipid-related gene in the LIPID MAPS Proteome Database (LMP003572). Gene ID 208884. UniProt P59268.

Synonyms: 6430508G22; 9530098M12Rik
Map Location: X A4 X
EC Number: 2.3.1.225
Catalytic Activity: Palmitoyl-CoA + [protein]-L-cysteine = [protein]-S-palmitoyl-L-cysteine + CoA.
Function: The ZDHHC9-GOLGA7 complex is a palmitoyltransferase specific for HRAS and NRAS. {ECO:0000250}.
Similarity: Belongs to the DHHC palmitoyltransferase family. ERF2/ZDHHC9 subfamily. {ECO:0000305}.
Similarity: Contains 1 DHHC-type zinc finger. {ECO:0000255 PROSITE-ProRule:PRU00067}.
Subcellular Location: Endoplasmic reticulum membrane {ECO:0000250}; Multi-pass membrane protein {ECO:0000250}. Golgi apparatus membrane {ECO:0000250}; Multi-pass membrane protein {ECO:0000250}.
Subunit: Interacts with GOLGA7. {ECO:0000250}.
GO function: protein-cysteine S-palmitoyltransferase activity (IEA); Ras palmitoyltransferase activity (ISS); zinc ion binding (IEA)
GO process: peptidyl-L-cysteine S-palmitoylation (ISS)
GO component: endoplasmic reticulum (ISS); integral component of membrane (IEA); intrinsic component of Golgi membrane (ISS); palmitoyltransferase complex (ISS)
Domains: Zinc finger, DHHC-type, palmitoyltransferase